Medroxyprogesterone Acetate (part 1 of 3)
Homo sapiens, Comparative Toxicogenomics Database, MeSH D017258

Medroxyprogesterone Acetate results in increased expression of mRNA:
- ACKR1, ADORA3, AIF1, ALOX5AP, APOD, ARHGEF19, C1orf162, C1QA, C1QB, C1QC, CA8, CCL23, CD163, CLDN5, CNR1, CYP1A1, DEPP1, DKK1, DNER, DUSP23, EFHD1, ENPP2, F13A1, FAM107A, FCGBP, FIBIN, FOLR2, FPR1, GALNT15, GLRX, GPR34, GPX3, HAVCR2, IDH1, IRS2, KCNB1, LINC00312, LRATD2, MARCO, MGST1, MMRN1, MS4A6A, MTSS1, NLGN4X, NPTX2, PLCXD3, RNASE1, RPGR, SERPINE1, SLC1A3, SLC7A2, SLC7A8, SLC9A9, SLN, SPP1, SPRY1, SRPX, TBXAS1, TFPI, TGFBR2, TOX2, TSC22D3, VSIG4, LYVE1, ZBTB16, ZPLD1 (PMID 20843944)
- ACSL1, AKR1C1, ALCAM, AQP3, CA2, CTSD, DLG5, ELF3, FAS, FXYD3, GSN, GSTM3, KLF4, MT1G, MT1H, MT1L, MUC1, NFE2L2, RUNX1, S100P, SELENOP, SGK1, STOM, TPD52 (PMID 18497975)
- MIR142, MIR146B, MIR21, MIR625 (PMID 22543862)
- ATP1A1, AZGP1, ZFP36 (PMID 15866426)
- IGFBP1, SOD1, SOD2 (PMID 11756571)
- FBLN1, PRL (PMID 15774544)
- HOXA10, HOXA11 (PMID 16632680)
- CYP3A4 (PMID 15650019)
- EPHX1 (PMID 20383792)
- FKBP5 (PMID 19146866)
- VEGFA (PMID 17010073)
- WNT5A (PMID 20685861)

Medroxyprogesterone Acetate results in decreased expression of mRNA:
- ACP3, ATP2B4, BDKRB1, CILP, COXFA4L3, CYP27B1, DIO2, ESR1, FGF7, GDF10, GJA1, GPR83, HBEGF, IGFBP5, IL11, IL1B, IL24, IL6, ITGA1, ITGA11, LAMA4, LEFTY2, LOXL4, MAP7, MMP1, MMP9, NEFM, C2CD4B, NR4A2, NT5E, PCDH17, PCDH20, PENK, PGR, PLAU, PLOD2, PPBP, PRRX1, PTGS2, SLC46A2, SLC47A1, SLC5A3, SMOX, TFPI2, TGFB3, TIMP3, TMEM158, TSKU, VMO1 (PMID 20843944)
- ITGA2, ITGB5, KDR, MYB, NPY1R, THBS1 (PMID 18497975)
- MIR193B, MIR29C, MIR633 (PMID 22543862)
- AKR1C1, HSD17B2 (PMID 23183084)
- EZH2 (PMID 21903722)

Medroxyprogesterone Acetate results in increased expression of protein:
- F3, SERPINE1 (PMID 16011840)
- CDKN1B (PMID 17283133)
- CYP3A4 (PMID 15650019)
- EPHX1 (PMID 20383792)
- F2R (PMID 11733402)
- FBLN1 (PMID 15774544)

Medroxyprogesterone Acetate results in decreased activity of protein:
- AKR1C1, AKR1C2, AKR1C3, AKR1C4 (PMID 12604236)
- ABCB11 (PMID 23956101)
- CD40LG (PMID 18923439)

Medroxyprogesterone Acetate results in increased activity of protein:
- SOD1, SOD2 (PMID 11756571)
- AR (PMID 11861974)
- NR1I2 (PMID 15650019)

Medroxyprogesterone Acetate results in increased expression of:
- F2, F9, PLG, SERPINC1 (PMID 1828463)

Medroxyprogesterone Acetate results in decreased expression of protein:
- EZH2 (PMID 21903722)
- PGR (PMID 23183084)

Medroxyprogesterone Acetate binds to protein:
- AR (PMID 14751673)

Medroxyprogesterone Acetate results in decreased expression of:
- F7 (PMID 1828463)

Medroxyprogesterone Acetate results in increased expression of mRNA alternative form:
- VEGFA (PMID 17010073)

Interactions in context:
- [Estradiol co-treated with Bucladesine co-treated with Medroxyprogesterone Acetate] results in decreased expression of ADAMTS1 mRNA (PMID 20823114)
- AGT protein promotes the reaction [[Medroxyprogesterone Acetate co-treated with Bucladesine] results in increased expression of and results in increased localization of FOXO1 protein] (PMID 36682589)
- AGT protein promotes the reaction [[Medroxyprogesterone Acetate co-treated with Bucladesine] results in increased secretion of PRL protein] (PMID 36682589)
- Losartan inhibits the reaction [AGT protein promotes the reaction [[Medroxyprogesterone Acetate co-treated with Bucladesine] results in increased secretion of PRL protein]] (PMID 36682589)
- 2-methyl-2H-pyrazole-3-carboxylic acid (2-methyl-4-o-tolylazophenyl)amide inhibits the reaction [[IFNG protein co-treated with [Medroxyprogesterone Acetate co-treated with Cyclic AMP]] results in increased expression of AHR mRNA] (PMID 32781018)
- 2-methyl-2H-pyrazole-3-carboxylic acid (2-methyl-4-o-tolylazophenyl)amide inhibits the reaction [[Kynurenine co-treated with [Medroxyprogesterone Acetate co-treated with Cyclic AMP]] results in increased expression of AHR mRNA] (PMID 32781018)
- [IFNG protein co-treated with [Medroxyprogesterone Acetate co-treated with Cyclic AMP]] results in increased expression of AHR mRNA (PMID 32781018)
- [Kynurenine co-treated with [Medroxyprogesterone Acetate co-treated with Cyclic AMP]] results in increased expression of AHR mRNA (PMID 32781018)
- [Estradiol co-treated with Bucladesine co-treated with Medroxyprogesterone Acetate] results in increased expression of AK5 mRNA (PMID 20823114)
- Medroxyprogesterone Acetate inhibits the reaction [[AKR1C3 protein co-treated with NADP] results in increased reduction of cyclopentanone] (PMID 23261716)
- Medroxyprogesterone Acetate inhibits the reaction [[AKR1C3 protein results in increased metabolism of Prostaglandin D2] which results in increased abundance of Dinoprost] (PMID 19997560)
- [Medroxyprogesterone Acetate inhibits the reaction [[AKR1C3 protein results in increased metabolism of Prostaglandin D2] which results in increased abundance of Dinoprost]] which results in increased abundance of 15-deoxy-delta(12,14)-prostaglandin J2 (PMID 19997560)
- AKR1C4 gene polymorphism affects the susceptibility to [Estrogens co-treated with Medroxyprogesterone Acetate] (PMID 15987428)
- [Estradiol co-treated with Bucladesine co-treated with Medroxyprogesterone Acetate] results in increased expression of ANTXR1 mRNA (PMID 20823114)
- [Estradiol co-treated with Bucladesine co-treated with Medroxyprogesterone Acetate] results in decreased expression of ANXA2 mRNA (PMID 20823114)
- [Estradiol co-treated with Bucladesine co-treated with Medroxyprogesterone Acetate] results in decreased expression of ANXA2P3 mRNA (PMID 20823114)
- [Estradiol co-treated with Bucladesine co-treated with Medroxyprogesterone Acetate] results in decreased expression of ARHGEF2 mRNA (PMID 20823114)
- [Estradiol co-treated with Bucladesine co-treated with Medroxyprogesterone Acetate] results in increased expression of ATP11A mRNA (PMID 20823114)
- [Estradiol co-treated with Bucladesine co-treated with Medroxyprogesterone Acetate] results in decreased expression of ATP2B1 mRNA (PMID 20823114)
- [Estradiol co-treated with Bucladesine co-treated with Medroxyprogesterone Acetate] results in increased expression of ATP6V0C mRNA (PMID 20823114)
- [Medroxyprogesterone Acetate co-treated with 8-Bromo Cyclic Adenosine Monophosphate] results in increased expression of BAX protein (PMID 16709600)
- [Estradiol co-treated with Bucladesine co-treated with Medroxyprogesterone Acetate] results in decreased expression of BCAT1 mRNA (PMID 20823114)
- [Estradiol co-treated with Bucladesine co-treated with Medroxyprogesterone Acetate] results in increased expression of BCKDK mRNA (PMID 20823114)
- [Medroxyprogesterone Acetate co-treated with 8-Bromo Cyclic Adenosine Monophosphate] results in increased expression of BCL2L11 protein (PMID 16709600)
- [Estradiol co-treated with Bucladesine co-treated with Medroxyprogesterone Acetate] results in increased expression of BCL2L13 mRNA (PMID 20823114)
- [Estradiol co-treated with Bucladesine co-treated with Medroxyprogesterone Acetate] results in increased expression of BET1L mRNA (PMID 20823114)
- [Estradiol co-treated with Bucladesine co-treated with Medroxyprogesterone Acetate] results in decreased expression of BICD1 mRNA (PMID 20823114)
- [Estradiol co-treated with Bucladesine co-treated with Medroxyprogesterone Acetate] results in increased expression of BSND mRNA (PMID 20823114)
- [Estradiol co-treated with Bucladesine co-treated with Medroxyprogesterone Acetate] results in increased expression of C1R mRNA (PMID 20823114)
- [Estradiol co-treated with Bucladesine co-treated with Medroxyprogesterone Acetate] results in decreased expression of CALM1 mRNA (PMID 20823114)
- [Estradiol co-treated with Bucladesine co-treated with Medroxyprogesterone Acetate] results in decreased expression of CAPN2 mRNA (PMID 20823114)
- [Estradiol co-treated with Bucladesine co-treated with Medroxyprogesterone Acetate] results in increased expression of CAST mRNA (PMID 20823114)
- [Medroxyprogesterone Acetate co-treated with 8-Bromo Cyclic Adenosine Monophosphate] results in increased expression of CAT mRNA (PMID 16709600)
- [Estradiol co-treated with Bucladesine co-treated with Medroxyprogesterone Acetate] results in decreased expression of CAV2 mRNA (PMID 20823114)
- [Estradiol co-treated with Bucladesine co-treated with Medroxyprogesterone Acetate] results in increased expression of CCN2 mRNA (PMID 20823114)
- [Estradiol co-treated with Medroxyprogesterone Acetate co-treated with Bucladesine co-treated with Decitabine] results in increased expression of CCNB1 mRNA (PMID 22534328)
- [Estradiol co-treated with Medroxyprogesterone Acetate co-treated with Bucladesine] results in increased expression of CCNB1 protein (PMID 22534328)
- [Estradiol co-treated with Medroxyprogesterone Acetate co-treated with Bucladesine co-treated with Decitabine] affects the expression of CCND1 protein (PMID 22534328)
- [Estradiol co-treated with Medroxyprogesterone Acetate co-treated with Bucladesine co-treated with Decitabine] results in decreased expression of CCND1 mRNA (PMID 22534328)
- [Estradiol co-treated with Medroxyprogesterone Acetate co-treated with Bucladesine] results in decreased expression of CCND1 mRNA (PMID 22534328)
- [Estradiol co-treated with Medroxyprogesterone Acetate co-treated with Bucladesine] results in decreased expression of CCND1 protein (PMID 22534328)
- [Bezafibrate co-treated with Medroxyprogesterone Acetate] results in decreased activity of CD40LG protein (PMID 18923439)
- [Estradiol co-treated with Bucladesine co-treated with Medroxyprogesterone Acetate] results in decreased expression of CDC42BPA mRNA (PMID 20823114)
- [Estradiol co-treated with Bucladesine co-treated with Medroxyprogesterone Acetate] results in increased expression of CDKN1A mRNA (PMID 20823114)
- [Estradiol co-treated with Medroxyprogesterone Acetate co-treated with Bucladesine co-treated with Decitabine] results in increased expression of CDKN1A mRNA (PMID 22534328)
- [Estradiol co-treated with Medroxyprogesterone Acetate co-treated with Bucladesine] results in increased expression of CDKN1A protein (PMID 22534328)
- Estradiol promotes the reaction [Medroxyprogesterone Acetate results in increased expression of CDKN1B protein] (PMID 17283133)
- Mifepristone inhibits the reaction [[Medroxyprogesterone Acetate co-treated with Estradiol] results in increased expression of CDKN1B protein] (PMID 17283133)
- [Estradiol co-treated with Bucladesine co-treated with Medroxyprogesterone Acetate] results in decreased expression of CEBPZ mRNA (PMID 20823114)
- [Medroxyprogesterone Acetate co-treated with 8-Bromo Cyclic Adenosine Monophosphate] results in increased expression of CFLAR protein alternative form (PMID 16709600)
- [Estradiol co-treated with Bucladesine co-treated with Medroxyprogesterone Acetate] results in increased expression of CNGB1 mRNA (PMID 20823114)
- [Medroxyprogesterone Acetate co-treated with Estradiol co-treated with Colforsin] results in increased expression of CNR1 mRNA (PMID 31154070)
- [Medroxyprogesterone Acetate co-treated with Estradiol co-treated with Colforsin] results in increased expression of CNR2 mRNA (PMID 31154070)
- [Estradiol co-treated with Bucladesine co-treated with Medroxyprogesterone Acetate] results in decreased expression of COL6A2 mRNA (PMID 20823114)
- [Estradiol co-treated with Bucladesine co-treated with Medroxyprogesterone Acetate] results in decreased expression of COL6A3 mRNA (PMID 20823114)
- [Estradiol co-treated with Bucladesine co-treated with Medroxyprogesterone Acetate] results in increased expression of COX6A2 mRNA (PMID 20823114)
- [Estradiol co-treated with Bucladesine co-treated with Medroxyprogesterone Acetate] results in increased expression of CPLX1 mRNA (PMID 20823114)
- Medroxyprogesterone Acetate promotes the reaction [CREBBP protein binds to SOD2 promoter] (PMID 20685861)
- [Estradiol co-treated with Bucladesine co-treated with Medroxyprogesterone Acetate] results in decreased expression of CREM mRNA (PMID 20823114)
- [Estrogens, Conjugated (USP) co-treated with Medroxyprogesterone Acetate] results in increased expression of CRP protein (PMID 15990257, 17882670)
- [Estradiol co-treated with Bucladesine co-treated with Medroxyprogesterone Acetate] results in decreased expression of CTPS2 mRNA (PMID 20823114)
- [Estradiol co-treated with Bucladesine co-treated with Medroxyprogesterone Acetate] results in increased expression of CYB5D1 mRNA (PMID 20823114)
- Cannabidiol inhibits the reaction [[Medroxyprogesterone Acetate co-treated with Cyclic AMP] results in increased expression of CYP19A1 mRNA] (PMID 31953017)
- Dronabinol inhibits the reaction [[Medroxyprogesterone Acetate co-treated with Cyclic AMP] results in increased expression of CYP19A1 mRNA] (PMID 31953017)
- [Medroxyprogesterone Acetate co-treated with Cyclic AMP] results in increased expression of CYP19A1 mRNA (PMID 31953017)
- 2-methyl-2H-pyrazole-3-carboxylic acid (2-methyl-4-o-tolylazophenyl)amide inhibits the reaction [[IFNG protein co-treated with [Medroxyprogesterone Acetate co-treated with Cyclic AMP]] results in increased expression of CYP1A1 mRNA] (PMID 32781018)
- 2-methyl-2H-pyrazole-3-carboxylic acid (2-methyl-4-o-tolylazophenyl)amide inhibits the reaction [[Kynurenine co-treated with [Medroxyprogesterone Acetate co-treated with Cyclic AMP]] results in increased expression of CYP1A1 mRNA] (PMID 32781018)
- 2-methyl-2H-pyrazole-3-carboxylic acid (2-methyl-4-o-tolylazophenyl)amide inhibits the reaction [[Tryptophan co-treated with [Medroxyprogesterone Acetate co-treated with Cyclic AMP]] results in increased expression of CYP1A1 mRNA] (PMID 32781018)
- [IFNG protein co-treated with [Medroxyprogesterone Acetate co-treated with Cyclic AMP]] results in increased expression of CYP1A1 mRNA (PMID 32781018)
- [Kynurenine co-treated with [Medroxyprogesterone Acetate co-treated with Cyclic AMP]] results in increased expression of CYP1A1 mRNA (PMID 32781018)
- Medroxyprogesterone Acetate inhibits the reaction [benzo(a)pyrene 7,8-dihydrodiol results in increased expression of CYP1A1 mRNA] (PMID 10706104)
- [Tryptophan co-treated with [Medroxyprogesterone Acetate co-treated with Cyclic AMP]] results in increased expression of CYP1A1 mRNA (PMID 32781018)
- 2-methyl-2H-pyrazole-3-carboxylic acid (2-methyl-4-o-tolylazophenyl)amide inhibits the reaction [[IFNG protein co-treated with [Medroxyprogesterone Acetate co-treated with Cyclic AMP]] results in increased expression of CYP1B1 mRNA] (PMID 32781018)
- 2-methyl-2H-pyrazole-3-carboxylic acid (2-methyl-4-o-tolylazophenyl)amide inhibits the reaction [[Kynurenine co-treated with [Medroxyprogesterone Acetate co-treated with Cyclic AMP]] results in increased expression of CYP1B1 mRNA] (PMID 32781018)
- 2-methyl-2H-pyrazole-3-carboxylic acid (2-methyl-4-o-tolylazophenyl)amide inhibits the reaction [[Tryptophan co-treated with [Medroxyprogesterone Acetate co-treated with Cyclic AMP]] results in increased expression of CYP1B1 mRNA] (PMID 32781018)
- CYP1B1 gene polymorphism affects the susceptibility to [Estrogens co-treated with Medroxyprogesterone Acetate] (PMID 15987428)
- [IFNG protein co-treated with [Medroxyprogesterone Acetate co-treated with Cyclic AMP]] results in increased expression of CYP1B1 mRNA (PMID 32781018)
- [Kynurenine co-treated with [Medroxyprogesterone Acetate co-treated with Cyclic AMP]] results in increased expression of CYP1B1 mRNA (PMID 32781018)
- [Tryptophan co-treated with [Medroxyprogesterone Acetate co-treated with Cyclic AMP]] results in increased expression of CYP1B1 mRNA (PMID 32781018)
- Azacitidine promotes the reaction [[Estradiol co-treated with Bucladesine co-treated with Medroxyprogesterone Acetate] results in increased expression of DCN protein] (PMID 20823114)
- [Estradiol co-treated with Bucladesine co-treated with Medroxyprogesterone Acetate] results in increased expression of DCN protein (PMID 20823114)
- [Estradiol co-treated with Bucladesine co-treated with Medroxyprogesterone Acetate] results in increased expression of DDX27 mRNA (PMID 20823114)
- [Estradiol co-treated with Bucladesine co-treated with Medroxyprogesterone Acetate co-treated with Azacitidine] results in increased expression of DES mRNA (PMID 20823114)
- [Estradiol co-treated with Bucladesine co-treated with Medroxyprogesterone Acetate] results in decreased expression of DHX9 mRNA (PMID 20823114)
- [Estradiol co-treated with Bucladesine co-treated with Medroxyprogesterone Acetate] results in decreased expression of DIO2 mRNA (PMID 20823114)
- [Estradiol co-treated with Bucladesine co-treated with Medroxyprogesterone Acetate] results in decreased expression of DTYMK mRNA (PMID 20823114)
- [Estradiol co-treated with Bucladesine co-treated with Medroxyprogesterone Acetate] results in increased expression of EDA mRNA (PMID 20823114)
- [Estradiol co-treated with Bucladesine co-treated with Medroxyprogesterone Acetate] results in decreased expression of EEF1A1 mRNA (PMID 20823114)
- [Estradiol co-treated with Bucladesine co-treated with Medroxyprogesterone Acetate] results in increased expression of EFEMP1 mRNA (PMID 20823114)
- [Estradiol co-treated with Bucladesine co-treated with Medroxyprogesterone Acetate] results in increased expression of EGR2 mRNA (PMID 20823114)
- [Estradiol co-treated with Bucladesine co-treated with Medroxyprogesterone Acetate] results in decreased expression of EIF3LP3 mRNA (PMID 20823114)
- [Estradiol co-treated with Bucladesine co-treated with Medroxyprogesterone Acetate] results in increased expression of EPB41L4A mRNA (PMID 20823114)
- [Estradiol co-treated with Bucladesine co-treated with Medroxyprogesterone Acetate] results in increased expression of EPHA3 mRNA (PMID 20823114)
- ESR1 protein promotes the reaction [Medroxyprogesterone Acetate results in increased expression of EPHX1 protein] (PMID 20383792)
- Cadmium inhibits the reaction [[Medroxyprogesterone Acetate co-treated with Cyclic AMP] results in increased expression of ESR1 mRNA] (PMID 39892737)
- [Medroxyprogesterone Acetate co-treated with Cyclic AMP] results in increased expression of ESR1 mRNA (PMID 39892737)
- [Estradiol co-treated with Bucladesine co-treated with Medroxyprogesterone Acetate] results in decreased expression of EYA1 mRNA (PMID 20823114)
- [8-Bromo Cyclic Adenosine Monophosphate co-treated with Medroxyprogesterone Acetate] results in decreased expression of EZH2 mRNA (PMID 21903722)
- [8-Bromo Cyclic Adenosine Monophosphate co-treated with Medroxyprogesterone Acetate] results in decreased expression of EZH2 protein (PMID 21903722)
- EZH2 mutant form inhibits the reaction [[8-Bromo Cyclic Adenosine Monophosphate co-treated with Medroxyprogesterone Acetate] results in increased expression of IGFBP1 mRNA] (PMID 21903722)
- EZH2 mutant form inhibits the reaction [[8-Bromo Cyclic Adenosine Monophosphate co-treated with Medroxyprogesterone Acetate] results in increased expression of PRL mRNA] (PMID 21903722)
- Medroxyprogesterone Acetate promotes the reaction [F2 protein results in increased expression of F3 mRNA] (PMID 11733402)
- [Estradiol co-treated with Bucladesine co-treated with Medroxyprogesterone Acetate] results in decreased expression of FADS2 mRNA (PMID 20823114)
- [Medroxyprogesterone Acetate co-treated with 8-Bromo Cyclic Adenosine Monophosphate] results in increased expression of FASLG protein (PMID 16709600)
- Mifepristone inhibits the reaction [Medroxyprogesterone Acetate results in increased expression of FBLN1 mRNA] (PMID 15774544)
- [Estradiol co-treated with Bucladesine co-treated with Medroxyprogesterone Acetate] results in increased expression of FBXO11 mRNA (PMID 20823114)
- [Estradiol co-treated with Bucladesine co-treated with Medroxyprogesterone Acetate] results in increased expression of FBXW5 mRNA (PMID 20823114)
- [Estradiol co-treated with Bucladesine co-treated with Medroxyprogesterone Acetate] results in decreased expression of FGD1 mRNA (PMID 20823114)
- [Estradiol co-treated with Bucladesine co-treated with Medroxyprogesterone Acetate] results in decreased expression of FILIP1L mRNA (PMID 20823114)
- [Estradiol co-treated with Bucladesine co-treated with Medroxyprogesterone Acetate] results in decreased expression of FN1 mRNA (PMID 20823114)
- [Medroxyprogesterone Acetate co-treated with Carbon Tetrachloride] results in increased expression of FN1 protein (PMID 1465320)
- Cadmium inhibits the reaction [[Medroxyprogesterone Acetate co-treated with Cyclic AMP] results in increased expression of FOXO1 mRNA] (PMID 39892737)
- Cannabidiol inhibits the reaction [[Medroxyprogesterone Acetate co-treated with Cyclic AMP] results in increased expression of FOXO1 mRNA] (PMID 31953017)
- [Estradiol co-treated with Bucladesine co-treated with Medroxyprogesterone Acetate co-treated with Azacitidine] results in increased expression of FOXO1 mRNA (PMID 20823114)
- [Estradiol co-treated with Bucladesine co-treated with Medroxyprogesterone Acetate] results in increased expression of FOXO1 mRNA (PMID 20823114)
- FOXO1 protein affects the reaction [[Medroxyprogesterone Acetate co-treated with 8-Bromo Cyclic Adenosine Monophosphate] results in decreased expression of FOXO3 mRNA] (PMID 16709600)
- FOXO1 protein affects the reaction [[Medroxyprogesterone Acetate co-treated with 8-Bromo Cyclic Adenosine Monophosphate] results in increased expression of SOD2 mRNA] (PMID 16709600)
- FOXO1 protein affects the reaction [[Medroxyprogesterone Acetate co-treated with 8-Bromo Cyclic Adenosine Monophosphate] results in increased secretion of IGFBP1 protein] (PMID 16709600)
- FOXO1 protein affects the reaction [[Medroxyprogesterone Acetate co-treated with 8-Bromo Cyclic Adenosine Monophosphate] results in increased secretion of PRL protein] (PMID 16709600)
- Hydrogen Peroxide inhibits the reaction [[Medroxyprogesterone Acetate co-treated with 8-Bromo Cyclic Adenosine Monophosphate] results in increased expression of FOXO1 mRNA] (PMID 16709600)
- Hydrogen Peroxide inhibits the reaction [[Medroxyprogesterone Acetate co-treated with 8-Bromo Cyclic Adenosine Monophosphate] results in increased expression of FOXO1 protein] (PMID 16709600)
- [Medroxyprogesterone Acetate co-treated with 8-Bromo Cyclic Adenosine Monophosphate] results in increased expression of FOXO1 mRNA (PMID 16709600)
- [Medroxyprogesterone Acetate co-treated with 8-Bromo Cyclic Adenosine Monophosphate] results in increased expression of FOXO1 protein (PMID 16709600)
- [Medroxyprogesterone Acetate co-treated with Bucladesine] results in increased expression of and results in increased localization of FOXO1 protein (PMID 36682589)
- [Medroxyprogesterone Acetate co-treated with Cyclic AMP] results in increased expression of FOXO1 mRNA (PMID 31953017, 39892737)
- [Medroxyprogesterone Acetate co-treated with 8-Bromo Cyclic Adenosine Monophosphate] inhibits the reaction [Hydrogen Peroxide results in increased expression of FOXO3 mRNA] (PMID 16709600)
- [Medroxyprogesterone Acetate co-treated with 8-Bromo Cyclic Adenosine Monophosphate] inhibits the reaction [Hydrogen Peroxide results in increased expression of FOXO3 protein] (PMID 16709600)
- [Medroxyprogesterone Acetate co-treated with 8-Bromo Cyclic Adenosine Monophosphate] results in decreased expression of FOXO3 mRNA (PMID 16709600)
- [Estradiol co-treated with Bucladesine co-treated with Medroxyprogesterone Acetate] results in increased expression of FSCN2 mRNA (PMID 20823114)
- [Estrogens, Conjugated (USP) co-treated with Medroxyprogesterone Acetate] results in decreased expression of FSHB protein (PMID 16236362)
- [Medroxyprogesterone Acetate co-treated with 8-Bromo Cyclic Adenosine Monophosphate] results in increased expression of GADD45A mRNA (PMID 16709600)
- [Medroxyprogesterone Acetate co-treated with 8-Bromo Cyclic Adenosine Monophosphate] results in increased expression of GADD45A protein (PMID 16709600)
- [Estradiol co-treated with Bucladesine co-treated with Medroxyprogesterone Acetate] results in decreased expression of GARS1 mRNA (PMID 20823114)
- [Estradiol co-treated with Bucladesine co-treated with Medroxyprogesterone Acetate] results in increased expression of GBE1 mRNA (PMID 20823114)
- [Estradiol co-treated with Bucladesine co-treated with Medroxyprogesterone Acetate] results in decreased expression of GBP2 mRNA (PMID 20823114)
- [Estradiol co-treated with Bucladesine co-treated with Medroxyprogesterone Acetate] results in decreased expression of GCNT2 mRNA (PMID 20823114)
- [Estradiol co-treated with Bucladesine co-treated with Medroxyprogesterone Acetate] results in increased expression of GIPC1 mRNA (PMID 20823114)
- [Estradiol co-treated with Bucladesine co-treated with Medroxyprogesterone Acetate] results in increased expression of GPKOW mRNA (PMID 20823114)
- [Estradiol co-treated with Bucladesine co-treated with Medroxyprogesterone Acetate] results in decreased expression of GPNMB mRNA (PMID 20823114)
- Azacitidine inhibits the reaction [[Estradiol co-treated with Bucladesine co-treated with Medroxyprogesterone Acetate] results in decreased expression of HOXA1 mRNA] (PMID 20823114)
- [Estradiol co-treated with Bucladesine co-treated with Medroxyprogesterone Acetate] results in decreased expression of HOXA1 mRNA (PMID 20823114)
- [Medroxyprogesterone Acetate co-treated with Estrogens] results in increased expression of HOXA10 mRNA (PMID 21670700)
- Mifepristone inhibits the reaction [Medroxyprogesterone Acetate results in increased expression of HOXA10 mRNA] (PMID 21670700)
- [Medroxyprogesterone Acetate co-treated with 8-Bromo Cyclic Adenosine Monophosphate] results in increased expression of and results in increased activity of HSD11B1 protein (PMID 23275455)
- [Medroxyprogesterone Acetate co-treated with 8-Bromo Cyclic Adenosine Monophosphate] results in increased expression of HSD11B1 mRNA (PMID 23275455)
- [Medroxyprogesterone Acetate co-treated with 8-Bromo Cyclic Adenosine Monophosphate] results in increased expression of HSD11B2 protein (PMID 23275455)
- [Estradiol co-treated with Bucladesine co-treated with Medroxyprogesterone Acetate] results in increased expression of HTR1A mRNA (PMID 20823114)
- Medroxyprogesterone Acetate inhibits the reaction [Hydrocortisone inhibits the reaction [Lipopolysaccharides results in increased expression of ICAM1 protein]] (PMID 15358673)
